Abhd12 (MGI:MGI:1923442)
Organism: Mus musculus
Type: Gene Ontology causal activity model

Annotated activities:
- Abhd12 acts causally upstream of or within adult walking behavior [PMID 23297193]
- Abhd12 acts causally upstream of or within phosphatidylserine catabolic process [PMID 23297193]
- Abhd12 acts causally upstream of or within response to auditory stimulus [PMID 23297193]
- Abhd12 has monoacylglycerol lipase activity [PMID 23297193]
Other statements:
- Abhd12 (part of AMPA glutamate receptor complex) [PMID 22632720]